Caption: Patterns of referrals to tertiary centers in Southern California. Survey participants were asked to which Southern California tertiary cancer center they most frequently refer their patients (if based at a tertiary center, participants were instructed to select a site outside their own). Participants are mapped geographically by the zip code of their practice (red pin =single respondent, red circle =cluster of respondents; the encircled numerical value denotes the number of respondents within the cluster). Colored arrows indicate referrals from practitioners to tertiary centers; multiple instances of the same referral pathway are denoted in parentheses. UCLA, University of California, Los Angeles; USC, University of Southern California; UCSD, University of California, San Diego
Paper: Characterizing the relationships between tertiary and community cancer providers: Results from a survey of medical oncologists in Southern California. Nicholas J. Salgia, et al. Cancer Med. 2021 Aug;10(16):5671-5680. PMC8366095, F1
Pathway figure: Characterizing the relationships between tertiary and community cancer providers: Results from a survey of medical oncologists in Southern California
